# trnSL-Glu1

Organism: Bacillus subtilis 168
Source: DBTBS 4.1

Genes
Genes Synonyms Direction Genome position Function COG ID
trnSL-Glu1
+ 70265..70339 transfer RNA-Glu
 

Operon evidence: Genome analysis
Reference: Guzman P, et al. (1988)

Promoters

No Data

Terminator

Terminator sequence Absolute position Position from stop codon Free energy [kcal/mol] Downstream of
ACAAATCGGTTTCTCTTGCAGAAGCCGATTTTTTTCATTTTTA
     >>>>>>>>>     <<<<<<<<<
70349..70371
10..32
-13.9
trnSL-Glu1
